MFNG
Organism: Homo sapiens
Protein name: Beta-1,3-N-acetylglucosaminyltransferase manic fringe

Receptors in cell-cell communication lists:
NOTCH1 (Neurogenic locus notch homolog protein 1): listed by CellCall (via LIANA), CellTalkDB, EMBRACE (via LIANA), LIANA consensus, LRdb, NicheNet v2, OmniPath ligrecextra, Ramilowski 2015, connectomeDB2020, iTALK; secreted ligand; literature supported; stimulation; PMID 10935626, 12486116, 16713569
NOTCH2 (Neurogenic locus notch homolog protein 2): listed by CellCall (via LIANA), CellTalkDB, ConnectomeDB2025, LIANA consensus, LRdb, NicheNet v2, OmniPath ligrecextra, Ramilowski 2015, connectomeDB2020, iTALK; secreted ligand; inferred from the human pair; literature supported; inhibition; PMID 26198319, 32196115, 11346656